Ortholog: pantoate--beta-alanine ligase
KEGG ortholog K01918
Symbol: panC
EC: 6.3.2.1

Reactions catalysed
ATP + (R)-Pantoate + beta-Alanine <=> AMP + Diphosphate + Pantothenate (R02473)

Pathways
beta-Alanine metabolism (map00410)
Pantothenate and CoA biosynthesis (map00770)
Metabolic pathways (map01100)
Biosynthesis of secondary metabolites (map01110)
Biosynthesis of cofactors (map01240)

Modules
Pantothenate biosynthesis, valine/L-aspartate => pantothenate (M00119)
Pantothenate biosynthesis, 2-oxoisovalerate/spermine => pantothenate (M00913)

Functional classification
Enzymes > 6. Ligases > 6.3  Forming carbon-nitrogen bonds > 6.3.2  Acid-D-amino-acid ligases (peptide synthases) > 6.3.2.1  pantoate---beta-alanine ligase (AMP-forming)

Genes in model organisms
Saccharomyces cerevisiae (budding yeast): PAN6
Arabidopsis thaliana (thale cress): PANC
Escherichia coli K-12 MG1655: panC
Bacillus subtilis subsp. subtilis 168: panC
Schizosaccharomyces pombe (fission yeast): pan6
Oryza sativa japonica (Japanese rice): panC
Mycobacterium tuberculosis H37Rv: panC
Pseudomonas aeruginosa PAO1: panC

Cross-references
COG: COG0414
GO: 0004592

References
Sahm H and Eggeling L. D-Pantothenate synthesis in Corynebacterium glutamicum and use of panBC and genes encoding L-valine synthesis for D-pantothenate overproduction. Appl Environ Microbiol 65:1973-9 (1999) doi:10.1128/AEM.65.5.1973-1979.1999
